rhamnulose-1-phosphate aldolase (EC 4.1.2.19): catalytic mechanism

L-Rhamnulose-1-phosphate aldolase (RhuA) is a Class II aldolase, which infers the use of a divalent metal ion as an electron sink in the catalytic mechanism of the aldol cleavage and addition reactions. RhuA catalyses the cleavage of L-rhmnulose-1-phosphate to dihydroxyacetone phosphate and L-lactaldehyde. This enzyme also catalyses the reverse direction in making a carbon-carbon bond. This enzyme shows similarities with L-fuculose-1-phosphate aldolase (FucA) and L-Ribulose-5-phosphate 4-epimerase (RibE).
Reference protein: Rhamnulose-1-phosphate aldolase, rhaD (P32169) of Escherichia coli (strain K12)
Reaction: L-rhamnulose 1-phosphate(2-) (CHEBI:58313) => glycerone phosphate(2-) (CHEBI:57642) + (S)-lactaldehyde (CHEBI:18041)

Catalytic residues:
- His212 (His212 in PDB 1gt7 chain A, CATH 3.40.225.10): metal ligand
- His143 (His143 in PDB 1gt7 chain A, CATH 3.40.225.10): metal ligand
- His141 (His141 in PDB 1gt7 chain A, CATH 3.40.225.10): metal ligand
- Glu117 (Glu117 in PDB 1gt7 chain A, CATH 3.40.225.10): proton acceptor, proton donor
- Glu171 (Glu171 in PDB 1gt7 chain B, CATH 3.40.225.10): proton donor

Mechanism proposal 1 (rating 3 of 3): The reaction of L-Rhamnulose-1-phosphate is proposed as follows. The ring form of L-rhamnulose-1-phosphate is opened by the action of Glu 171 acting as a general acid/base catalyst, by protonation of the ring oxygen. The open form is stabilised by the zinc ion. A proton is abstracted from O4 of the diolate by the general base catalysis of Glu 117 to cause the split of the C3-C4 carbon bond and formation of a C3 carbanion - this is subsequently protonated by Glu 117 in general acid catalysis, and the products L-lactealdehyde and DHAP dissociate. The reaction can also proceed in the reverse direction.
Step 1. The ring form of L-rhamnulose-1-phosphate is opened by Glu171, which acts as an acid.The resulting open form binds to the Zn ion.
Step 2. Glu117 deprotonates the C4 hydroxyl this leads to the C3-C4 bond breaking. Forming the enolate of glycerone phosphate and acetaldehyde.
Step 3. The enolate of glycerone phosphate is protonated by Glu117 in a tautomerization which leads to the formation of the product.
Chemical components: overall reactant used, overall product formed, assisted keto-enol tautomerisation, decyclisation, bimolecular elimination, proton transfer
References: Structure and Catalytic Mechanism ofl-Rhamnulose-1-phosphate Aldolase†,‡ (PMID:12962479)
